iML1515: Alternate Carbon Metabolism (part 2 of 2)
Organism: Escherichia coli str. K-12 substr. MG1655
233 reactions and 231 genes.

- 3-(2,3-Dihydroxyphenyl)propanoate + O2 → H+ + 2-Hydroxy-6-oxonona-2,4-diene-1,9-dioate in the cytosol. 2,3-dihydroxypheylpropionate 1,2-dioxygenase (EC 1.13.11.16), encoded by mhpB [b0348]. Rhea 23840, 23843; KEGG R04376; MetaNetX MNXR100695.
- H2O + 2-Hydroxy-6-oxonona-2,4-diene-1,9-dioate → H+ + 2-Oxopent-4-enoate + Succinate in the cytosol. 2-hydroxy-6-ketonona-2,4-dienedioic acid hydrolase (EC 3.7.1.14), encoded by mhpC [b0349]. MetaNetX MNXR138518.
- L-ascorbate-6-phosphate + H2O → 3-keto-L-gulonate-6-phosphate + H+ in the cytosol. L-ascorbate 6-phosphate lactonase (EC 3.1.1.-), encoded by ulaG [b4192]. Rhea 28803, 28804; KEGG R07677; MetaNetX MNXR138067.
- H2O + 2(alpha-D-Mannosyl-6-phosphate)-D-glycerate → (R)-Glycerate + D-Mannose 6-phosphate in the cytosol. 2-O-alpha-mannosyl-6-phosphate-D-glycerate hydrolase (EC 3.2.1.170), encoded by mngB [b0732]. KEGG R09645; MetaNetX MNXR101397.
- 2-Hydroxy-3-oxopropanoate + H+ + NADH ⇌ (R)-Glycerate + NAD+ in the cytosol. Tartronate semialdehyde reductase (EC 1.1.1.60), encoded by glxR [b0509] or garR [b3125]. Rhea 18846, 18845; KEGG R01745; MetaNetX MNXR100682.
- NAD+ + (-)-Ureidoglycolate → H+ + NADH + Oxalureate in the cytosol. Ureidoglycolate dehydrogenase (EC 1.1.1.154, 1.1.1.350), encoded by allD [b0517]. Rhea 15330, 15331; KEGG R02935; MetaNetX MNXR105152.
- N-acetylmuramate 6-phosphate + H2O → N-Acetyl-D-glucosamine 6-phosphate + D-Lactate in the cytosol. N-acetylmuramate 6-phosphate hydrolase (EC 4.2.1.126), encoded by murQ [b2428]. Rhea 26411, 26410; KEGG R08555; MetaNetX MNXR95273.
- N-Acetyl-D-glucosamine 6-phosphate + H2O → Acetate + D-Glucosamine 6-phosphate in the cytosol. N-acetylglucosamine-6-phosphate deacetylase (EC 3.5.1.25), encoded by nagA [b0677]. Rhea 22936, 22938; KEGG R02059; MetaNetX MNXR95528.
- D-Glucosamine 6-phosphate + H2O → D-Fructose 6-phosphate + Ammonium in the cytosol. Glucosamine-6-phosphate deaminase (EC 3.5.99.6), encoded by nagB [b0678]. KEGG R00765; MetaNetX MNXR99905.
- N-Acetyl-D-mannosamine 6-phosphate ⇌ N-Acetyl-D-glucosamine 6-phosphate in the cytosol. N-acetylmannosamine 6-phosphate epimerase (EC 5.1.3.9), encoded by nanE [b3223]. Rhea 25259, 25257; KEGG R02087; MetaNetX MNXR95804.
- Cytidine + H2O → Cytosine + D-Ribose in the cytosol. Cytidine hydrolase (EC 3.2.2.3, 3.2.2.8), encoded by rihB [b2162] or rihA [b0651] or rihC [b0030]. Rhea 27958, 27959; KEGG R02137; MetaNetX MNXR97040.
- 2-Oxoglutarate + O2 + Taurine → Aminoacetaldehyde + CO2 + H+ + Sulfite + Succinate in the cytosol. Taurine dioxygenase (EC 1.14.11.17), encoded by tauD [b0368]. Rhea 15909, 15910; KEGG R05320; MetaNetX MNXR104730.
- 2-Deoxy-D-ribose 1-phosphate ⇌ 2-Deoxy-D-ribose 5-phosphate in the cytosol. Phosphopentomutase 2 (deoxyribose) (EC 5.4.2.7), encoded by deoB [b4383]. Rhea 25208, 27660; KEGG R02749; MetaNetX MNXR103116.
- 2-Deoxy-D-ribose 5-phosphate → Acetaldehyde + Glyceraldehyde 3-phosphate in the cytosol. Deoxyribose-phosphate aldolase (EC 4.1.2.4), encoded by deoC [b4381]. Rhea 12823, 12822; KEGG R01066; MetaNetX MNXR97787.
- N-Acetylneuraminate → N-Acetyl-D-mannosamine + Pyruvate in the cytosol. N-Acetylneuraminate lyase (EC 4.1.3.3), encoded by nanA [b3225]. Rhea 23297, 23298; KEGG R01811; MetaNetX MNXR95296.
- N-Acetyl-D-mannosamine + ATP → N-Acetyl-D-mannosamine 6-phosphate + ADP + H+ in the cytosol. N-acetyl-D-mannosamine kinase (EC 2.7.1.60), encoded by nanK [b3222]. Rhea 25253, 25256; KEGG R02705; MetaNetX MNXR95805.
- D-Glucarate → 5-Dehydro-4-deoxy-D-glucarate + H2O in the cytosol. Glucarate dehydratase (EC 4.2.1.40), encoded by gudX [b2788] or gudD [b2787]. Rhea 14574, 14576; KEGG R02752; MetaNetX MNXR100220.
- 5-Dehydro-4-deoxy-D-glucarate → 2-Hydroxy-3-oxopropanoate + Pyruvate in the cytosol. 5-dehydro-4-deoxyglucarate aldolase (EC 4.1.2.20), encoded by garL [b3126]. Rhea 27727, 27726; KEGG R02754; MetaNetX MNXR100219.
- Hydroxypyruvate ⇌ 2-Hydroxy-3-oxopropanoate in the cytosol. Hydroxypyruvate isomerase (EC 5.3.1.22), encoded by hyi [b0508]. Rhea 11955, 11954; KEGG R01394; MetaNetX MNXR100692.
- H+ + NADH + O2 + Phenylpropanoate → Cis-3-(3-carboxyethyl)-3,5-cyclohexadiene-1,2-diol + NAD+ in the cytosol. Phenylpropanoate Dioxygenase (EC 1.14.12.19), encoded by hcaD [b2542] and hcaE [b2538] and hcaC [b2540] and hcaF [b2539]. Rhea 20359, 20357; MetaNetX MNXR103134.
- Cis-3-(3-carboxyethyl)-3,5-cyclohexadiene-1,2-diol + NAD+ → 3-(2,3-Dihydroxyphenyl)propanoate + H+ + NADH in the cytosol. 2,3-dihydroxyphenylpropionate dehydrogenase (EC 1.3.1.87), encoded by hcaB [b2541]. Rhea 25065, 25062; MetaNetX MNXR97434.
- Arbutin 6-phosphate + H2O → D-Glucose 6-phosphate + Hydroquinone in the cytosol. Arbutin 6-phosphate glucohydrolase (EC 3.2.1.86), encoded by bglA [b2901] or bglB [b3721] or ascB [b2716]. MetaNetX MNXR95165.
- 3-hydroxycinnamic acid + H+ + NADH + O2 → 2,3-dihydroxicinnamic acid + H2O + NAD+ in the cytosol. 3-hydroxycinnamate hydroxylase (EC 1.14.13.127), encoded by mhpA [b0347]. Rhea 27849, 27847; KEGG R06787; MetaNetX MNXR94893.
- 6 H2O + Myo-Inositol hexakisphosphate → Myo-Inositol + 6 Phosphate in the periplasm. Phytase (periplasm), encoded by appA [b0980]. MetaNetX MNXR102659.
- H2O + Trehalose → 2 D-Glucose in the periplasm. Alpha,alpha-trehalase (periplasm) (EC 3.2.1.28), encoded by treA [b1197]. Rhea 20868, 20869; KEGG R00010, R06103; MetaNetX MNXR95163.
- D-Malate + NAD+ → CO2 + NADH + Pyruvate in the cytosol. Malate decarboxylating oxidoreductase (decarboxylating) (EC 1.1.1.83), encoded by dmlA [b1800]. Rhea 18366, 18365; KEGG R00215; MetaNetX MNXR101339.
- L-Lyxose → L-Xylulose in the cytosol. Lyxose isomerase (EC 5.3.1.-), encoded by rhaA [b3903]. KEGG R01906; MetaNetX MNXR138561.
- ATP + L-Xylulose → ADP + H+ + L-Xylulose 5-phosphate in the cytosol. L-xylulokinase (EC 2.7.1.53), encoded by araB [b0063] or lyxK [b3580]. Rhea 18871, 18872; KEGG R01901; MetaNetX MNXR138925.
- Beta D-Galactose → D-Galactose in the periplasm. Aldose-1-epimerase (EC 5.1.3.3), encoded by galM [b0756]. Rhea 28677, 28675; MetaNetX MNXR99987.
- H2O + UDPgalactose → Alpha-D-Galactose 1-phosphate + 2 H+ + UMP in the periplasm. UDPgalactose pyrophosphohydrolase (EC 3.6.1.45), encoded by ushA [b0480]. MetaNetX MNXR105060.
- Alpha-D-Galactose 1-phosphate + H2O → D-Galactose + Phosphate in the periplasm. D-galactose 1-phosphatase (EC 3.1.3.94), encoded by agp [b1002]. Rhea 29316, 29317; KEGG R10622; MetaNetX MNXR99922.
- H2O + UDP-N-acetyl-D-glucosamine → N-Acetyl-D-glucosamine 1-phosphate + 2 H+ + UMP in the periplasm. UDP-N-acetyl-D-glucosamine pyrophosphohydrolase (periplasm) (EC 3.6.1.45), encoded by ushA [b0480]. MetaNetX MNXR105020.
- N-Acetyl-D-glucosamine 1-phosphate + H2O → N-Acetyl-D-glucosamine + Phosphate in the periplasm. N-acetyl-D-glucosamine 1-phosphatase (periplasm) (EC 3.1.3.10), no gene assigned. MetaNetX MNXR95245.
- H2O + UDP-N-acetyl-D-galactosamine → N-Acetyl-D-galactosamine 1-phosphate + 2 H+ + UMP in the periplasm. UDP-N-acetyl-D-galactosamine pyrophosphohydrolase (periplasm) (EC 3.6.1.45), encoded by ushA [b0480]. MetaNetX MNXR105017.
- N-Acetyl-D-galactosamine 1-phosphate + H2O → N-Acetyl-D-galactosamine + Phosphate in the periplasm. N-acetyl-D-galactosamine 1-phosphatase (periplasm) (EC 3.1.3.10), no gene assigned. MetaNetX MNXR95233.
- H2O + UDP-D-glucuronate → D-Glucuronate 1-phosphate + 2 H+ + UMP in the periplasm. UDP-D-glucuronate pyrophosphohydrolase (periplasm), encoded by ushA [b0480]. Rhea 29562, 29559; MetaNetX MNXR105055.
- D-Glucuronate 1-phosphate + H2O → D-Glucuronate + Phosphate in the periplasm. Glucuronate 1-phosphate phosphatase (periplasm), no gene assigned. MetaNetX MNXR100480.
- 2,3-diaminopropionate + H2O → 2 Ammonium + Pyruvate in the cytosol. 2,3-diaminopropionate amonnia lyase (EC 4.3.1.15), encoded by ygeX [b2871]. Rhea 22085, 22087; KEGG R00195; MetaNetX MNXR97138.
- H2O + Lactose → D-Galactose + D-Glucose in the periplasm. B-galactosidase (EC 3.2.1.23, 3.2.1.108), encoded by bglX [b2132]. Rhea 10077, 10078; KEGG R06114, R01100; MetaNetX MNXR101000.
- D Arabinose ⇌ D-Ribulose in the cytosol. L-fucose isomerase (EC 5.3.1.3), encoded by fucI [b2802]. Rhea 13849, 13852; KEGG R01577; MetaNetX MNXR95909.
- H2O + Alpha-D-Ribose 5-phosphate → Phosphate + D-Ribose in the periplasm. Ribose 5-phosphate phosphatase, encoded by aphA [b4055] or phoA [b0383]. MetaNetX MNXR103410.
- ATP + Alpha-D-Ribose 1-phosphate → ADP + H+ + D-Ribose 1,5-bisphosphate in the cytosol. Ribose 1-phosphokinase, no gene assigned. Rhea 29776, 29775; MetaNetX MNXR103408.
- ATP + D-Ribose 1,5-bisphosphate → ADP + 5-Phospho-alpha-D-ribose 1-diphosphate in the cytosol. Ribose-1,5-bisphosphokinase (EC 2.7.4.23), encoded by phnN [b4094]. Rhea 20110, 20111; KEGG R06836; MetaNetX MNXR103407.
- 1,4-alpha-D-glucan → Maltohexaose in the cytosol. Alpha-amylase, encoded by amyA [b1927]. MetaNetX MNXR95153.
- 1,4-alpha-D-glucan → Maltohexaose in the periplasm. Alpha-amylase (periplasm), encoded by malS [b3571]. MetaNetX MNXR95153.
- H2O + Uridine → D-Ribose + Uracil in the cytosol. Uridine hydrolase (EC 3.2.2.3), encoded by rihB [b2162] or rihA [b0651] or rihC [b0030]. Rhea 15580, 15578; KEGG R01080; MetaNetX MNXR105161.
- D-Allose + ATP → ADP + D-Allose 6-phosphate + H+ in the cytosol. Allose kinase (EC 2.7.1.55), encoded by alsK [b4084]. KEGG R03576; MetaNetX MNXR95765.
- D-Allose 6-phosphate ⇌ Allulose 6-phosphate in the cytosol. Allose 6-phosphate isomerase (EC 5.3.1.6), encoded by rpiB [b4090]. Rhea 28430, 28433; KEGG R09030; MetaNetX MNXR95766.
- H+ + D-Lactaldehyde + NADPH → (R)-Propane-1,2-diol + NADP+ in the cytosol. Propane-1,2-diol:NADP+ 1-oxidoreductase (EC 1.1.1), encoded by yahK [b0325]. MetaNetX MNXR103108.
- D-Galactarate → 5-Dehydro-4-deoxy-D-glucarate + H2O in the cytosol. Galactarate dehydratase (EC 4.2.1.42), encoded by garD [b3128]. Rhea 16008, 16006; KEGG R05608; MetaNetX MNXR99955.
- 2,5-diketo-D-gluconate + H+ + NADH → 5-Dehydro-D-gluconate + NAD+ in the cytosol. 2,5-diketo-D-gluconate reductase (NADH), encoded by ghrB [b3553]. Rhea 30103, 30105; MetaNetX MNXR97490.
- Glycerol 2-phosphate + H2O → Glycerol + Phosphate in the periplasm. Glycerol 2-phosphate phosphatase (periplasmic) (EC 3.1.3.19), encoded by aphA [b4055] or phoA [b0383]. Rhea 13106, 13108; KEGG R01043; MetaNetX MNXR99852.
- H2O + UDPglucose → D-Glucose 1-phosphate + 2 H+ + UMP in the periplasm. UDPglucose pyrophosphohydrolase (EC 3.6.1.8, 3.6.1.45, 3.6.1.9), encoded by ushA [b0480]. Rhea 29558, 29557; KEGG R00287; MetaNetX MNXR143430.
- H2O + NADP+ + Propanal → 2 H+ + NADPH + Propionate (n-C3:0) in the cytosol. Aldehyde dehydrogenase (propanal, NADP), encoded by aldB [b3588] or ahr [b4269] or yqhD [b3011]. MetaNetX MNXR95754.
- D-Galactonate → 2-Dehydro-3-deoxy-D-galactonate + H2O in the cytosol. Galactonate dehydratase (EC 4.2.1.140, 4.2.1.6), encoded by dgoD [b4478]. Rhea 18651, 18652; KEGG R03033; MetaNetX MNXR99957.
- 2-Dehydro-3-deoxy-D-galactonate + ATP → 2-Dehydro-3-deoxy-D-galactonate 6-phosphate + ADP + H+ in the cytosol. 2-dehydro-3-deoxygalactonokinase (EC 2.7.1.58, 2.7.1.178), encoded by dgoK [b3693]. Rhea 16527, 16525; KEGG R03387; MetaNetX MNXR97213.
- 2 Deoxy D glucose 6 phosphate + H2O → 2 Deoxy D glucose + Phosphate in the cytosol. 2 deoxyglucose 6 phosphatase (EC 3.1.3.68), encoded by yigL [b3826] or hxpB [b1727] or hxpA [b2293] or cof [b0446]. Rhea 22239, 22237; KEGG R02587; MetaNetX MNXR94794.
- 2-Oxobutanoate + CoA → Formate + Propanoyl-CoA in the cytosol. 2-Oxobutanoate formate lyase (EC 2.3.1.54), encoded by ((pflA [b0902] and pflB [b0903]) and grcA [b2579]) or (pflA [b0902] and pflB [b0903]) or (pflA [b0902] and tdcE [b3114]). Rhea 28055, 28056; KEGG R06987; MetaNetX MNXR102135.
- Formyl-CoA(4-) + Oxalate ⇌ Formate + Oxalyl-CoA in the cytosol. Formyl-CoA Transferase (EC 2.8.3.16), encoded by frc [b2374]. Rhea 16546, 16545; KEGG R07290; MetaNetX MNXR99616.
- H+ + Oxalyl-CoA → CO2 + Formyl-CoA(4-) in the cytosol. Oxalyl-CoA decarboxylase (EC 4.1.1.8), encoded by oxc [b2373]. Rhea 19335, 19336; KEGG R01908; MetaNetX MNXR102239.
- 6-Phospho-beta-D-glucosyl-(1,4)-D-glucose + H2O → D-Glucose 6-phosphate + D-Glucose in the cytosol. 6-phospho-beta-glucosidase, encoded by chbF [b1734] or ascB [b2716] or bglB [b3721]. MetaNetX MNXR96242.
- D-tartrate → H2O + Oxaloacetate in the cytosol. D(-)-tartrate dehydratase (EC 4.2.1.81), encoded by fumB [b4122]. Rhea 18289, 18291; KEGG R00340; MetaNetX MNXR97802.
- Psicoselysine ⇌ Fructoselysine in the cytosol. Fructoselysine 3-epimerase, encoded by frlC [b4474]. Rhea 28391, 28390; MetaNetX MNXR99654.
- ATP + Fructoselysine → ADP + Fructoselysine Phosphate + H+ in the cytosol. Fructoselysine Kinase, encoded by frlD [b3374]. MetaNetX MNXR99655.
- L-Galactonate + NAD+ → H+ + NADH + D-Tagaturonate in the cytosol. L-galactonate oxidoreductase (EC 1.1.1.), encoded by lgoD [b4358]. Rhea 30184, 30186; MetaNetX MNXR99956.
- Cyclic diguanosine monophosphate + H2O → 5-Phosphoguanylyl(3->5)guanosine + H+ in the cytosol. 3,5-cyclic-nucleotide phosphodiesterase, encoded by pdeF [b2503] or dosP [b1489] or pdeH [b3525] or pdeR [b1285] or pdeL [b0315]. MetaNetX MNXR96524.
- H2O + NAD+ + Phenylacetaldehyde ⇌ 2 H+ + NADH + Phenylacetic acid in the cytosol. Aldehyde dehydrogenase (phenylacetaldehyde, NAD) (EC 1.2.1.5, 1.2.1.39), encoded by feaB [b1385]. Rhea 21392, 21395; KEGG R02536; MetaNetX MNXR95743.
- ATP + CoA + Phenylacetic acid → AMP + Phenylacetyl-CoA + Diphosphate in the cytosol. Phenylacetate-CoA ligase (EC 6.2.1.30), encoded by paaK [b1398]. Rhea 20959, 20958; KEGG R02539; MetaNetX MNXR102315.
- H2O + Phenylacetyl-CoA → CoA + H+ + Phenylacetic acid in the cytosol. Phenylacetyl-CoA thioesterase, encoded by paaI [b1396].
- H+ + NADPH + O2 + Phenylacetyl-CoA → H2O + NADP+ + Ring 1,2-epoxyphenylacetyl-CoA in the cytosol. Ring 1,2-phenylacetyl-CoA epoxidase (NADPH), encoded by paaD [b1391] and paaA [b1388] and paaE [b1392] and paaB [b1389] and paaC [b1390]. MetaNetX MNXR102314.
- Ring 1,2-epoxyphenylacetyl-CoA ⇌ 2-oxepin-2(3H)-ylideneacetyl-CoA in the cytosol. Ring 1,2-epoxyphenylacetyl-CoA isomerase (oxepin-CoA forming), encoded by paaG [b1394]. MetaNetX MNXR103993.
- 2-oxepin-2(3H)-ylideneacetyl-CoA + 2 H2O + NADP+ → 3-oxo-5,6-dehydrosuberyl-CoA + 2 H+ + NADPH in the cytosol. Oxepin-CoA hydrolase/ 3-oxo-5,6-dehydrosuberyl-CoA semialdehyde dehydrogenase (NADP+), encoded by paaZ [b1387]. Rhea 34875, 34876; MetaNetX MNXR102240.
- 3-oxo-5,6-dehydrosuberyl-CoA + CoA → 2,3-dehydroadipyl-CoA + Acetyl-CoA in the cytosol. 3-oxo-5,6-dehydrosuberyl-CoA thiolase (EC 2.3.1.223), encoded by paaJ [b1397] and paaG [b1394]. Rhea 34441, 34440; MetaNetX MNXR102241.
- 2,3-dehydroadipyl-CoA + H2O ⇌ (3S)-3-Hydroxyadipyl-CoA in the cytosol. 2,3-dehydroadipyl-CoA hydratase (EC 4.2.1.17), encoded by paaF [b1393]. Rhea 34864, 34866; MetaNetX MNXR97357.
- (3S)-3-Hydroxyadipyl-CoA + NAD+ ⇌ H+ + NADH + 3-Oxoadipyl-CoA in the cytosol. 3-hydroxyadipyl-CoA dehydrogenase (NAD+) (EC 1.1.1.35, 1.1.1.157), encoded by paaH [b1395]. Rhea 34851, 34852; KEGG R06941; MetaNetX MNXR100555.
- CoA + 3-Oxoadipyl-CoA → Acetyl-CoA + Succinyl-CoA in the cytosol. 3-oxoadipyl-CoA thiolase (EC 2.3.1.16, 2.3.1.174), encoded by paaJ [b1397]. Rhea 19482, 19483; KEGG R00829; MetaNetX MNXR94967.
- Acetoacetate + Acetyl-CoA → Acetoacetyl-CoA + Acetate in the cytosol. Acetyl-CoA:acetoacetyl-CoA transferase (EC 2.8.3.9, 2.8.3.8), encoded by (atoA [b2222] and atoD [b2221]) or ydiF [b1694]. Rhea 27809, 27807; KEGG R01359; MetaNetX MNXR95193.
- Acetyl-CoA + Hexanoate (n-C6:0) → Acetate + Hexanoyl-CoA (n-C6:0CoA) in the cytosol. Acetyl-CoA:hexanoate-CoA transferase (EC 2.8.3.8), encoded by atoA [b2222] and atoD [b2221]. MetaNetX MNXR100751.
- D-Xylonate ⇌ 2-dehydro-3-deoxy-D-arabinonate + H2O in the cytosol. D-xylonate dehydratase, encoded by yagF [b0269] or yjhG [b4297].
- H2O + 1-O-methyl-Beta-D-glucuronate → D-Glucuronate + Methanol in the cytosol. 1-O-Methyl-Beta-D-glucuronidase, encoded by uidA [b1617].
- Myo-Inositol + O2 ⇌ D-Glucuronate + H2O + H+ in the cytosol. Myo-Inositol:oxygen oxidoreductase (EC 1.13.99.1), encoded by yhiJ [b3488]. Rhea 23697, 23696; KEGG R01184; MetaNetX MNXR100839.
- 3-Hydroxypropanal + H+ + NADPH ⇌ 1,3-Propanediol + NADP+ in the cytosol. 1,3-propanediol dehydrogenase, encoded by yqhD [b3011].
- Glycerol 2-phosphate + H2O → Glycerol + Phosphate in the cytosol. Glycerol-2-phosphate phosphatase (EC 3.1.3.19), encoded by suhB [b2533]. Rhea 13106, 13108; KEGG R01043; MetaNetX MNXR99852.
- 2-hydroxyethyldisulfide + 2 Reduced glutathione → Oxidized glutathione + 2 Mercaptoethanol in the cytosol. 2-hydroxyethyldisulfide reductase, encoded by yghU [b2989] or yfcG [b2302].
- Cholate c + NAD+ → 3?,12?-dihydroxy-7-oxo-5?-cholan-24-oate + H+ + NADH in the cytosol. 7-?-hydroxysteroid dehydrogenase, encoded by hdhA [b1619].
- Phenylhydantoin + H2O → Phenylureidoacetic acid in the cytosol. Phenylhydantoinase, encoded by hyuA [b2873].
- 6,7-Dihydropteridine + 3 H+ + NADPH → NADP+ + 5,6,7,8-tetrahydropteridine in the cytosol. Dihydropteridine reductase (EC 1.5.1.34), encoded by nfsB [b0578]. Rhea 17867, 17866; KEGG R07355; MetaNetX MNXR97443.
- 6,7-Dihydropteridine + 3 H+ + NADH → NAD+ + 5,6,7,8-tetrahydropteridine in the cytosol. Dihydropteridine reductase (NADH) (EC 1.5.1.34), encoded by nfsB [b0578]. Rhea 17871, 17869; KEGG R07354; MetaNetX MNXR97444.
- 3,4-dihydroxyphenylacetyl-CoA + H2O → 3-4-Dihydroxyphenylacetate + CoA + H+ in the cytosol. Hydroxyphenylacetyl-CoA thioesterase, encoded by paaI [b1396].
- Diacetylchitobiose-6-phosphate + H2O → Acetate + N-monoacetylchitobiose 6'-phosphate in the cytosol. Chito-oligosaccharide mono-deacetylase, encoded by chbG [b1733].
- H2O + N-monoacetylchitobiose 6'-phosphate → N-Acetyl-D-glucosamine 6-phosphate + D-Glucosamine in the cytosol. Monoacetylchitobiose-6-phosphate hydrolase, encoded by chbF [b1734].
- Curcumin + H+ + NADPH → Dihydrocurcumin + NADP+ in the cytosol. NADPH-dependent curcumin reductase, encoded by curA [b1449].
- Dihydrocurcumin + H+ + NADPH → NADP+ + Tetrahydrocurcumin in the cytosol. NADPH-dependent dihydrocurcumin reductase, encoded by curA [b1449].
- D-Erythrose 4-phosphate + H2O → D-erythrose + Phosphate in the cytosol. Erythrose-4-phosphate phosphatase, encoded by ybiV [b0822] or hxpA [b2293] or yqaB [b2690] or yigL [b3826] or hxpB [b1727].
- H2O + D-Ribulose 5-phosphate → Phosphate + D-Ribulose in the cytosol. Ribulose-5-Phosphate Phosphatase, encoded by hxpA [b2293].
- 3-Phosphohydroxypyruvate + H2O → Hydroxypyruvate + Phosphate in the cytosol. 3-phosphohydroxypyruvate phosphatase, encoded by nudL [b1813].
- H+ + Hydroxypyruvate + NADPH → (R)-Glycerate + NADP+ in the cytosol. Hydroxypyruvate reductase (NADPH) (EC 1.1.1.79, 1.1.1.81), encoded by ghrA [b1033] or ghrB [b3553]. Rhea 18660, 18659; KEGG R01392; MetaNetX MNXR100336.
- H+ + Hydroxypyruvate + NADH → (R)-Glycerate + NAD+ in the cytosol. Hydroxypyruvate reductase (NADH) (EC 1.1.1.26, 1.1.1.29, 1.1.1.81), encoded by ghrA [b1033] or ghrB [b3553]. Rhea 17906, 17907; KEGG R01388; MetaNetX MNXR100325.
- L-rhamnonate ⇌ H2O + 2-dehydro-3-deoxy-L-rhamnonate in the cytosol. L-rhamnonate dehydratase, encoded by rhmD [b2247].
- H2O + 1-(?-D-sulfoquinovosyl)glycerol → Glycerol + Sulphoquinovose in the cytosol. Sulfoquinovosidase, encoded by yihQ [b3878].
- Sulphoquinovose → 6-deoxy-6-sulphofructose in the cytosol. Sulfoquinovose isomerase, encoded by yihS [b3880].
- ATP + 6-deoxy-6-sulphofructose → ADP + H+ + 6-deoxy-6-sulphofructose 1-phosphate in the cytosol. 6-deoxy-6-sulfofructose kinase, encoded by yihV [b3883].
- 6-deoxy-6-sulphofructose 1-phosphate → Dihydroxyacetone phosphate + Sulpholactaldehyde in the cytosol. 6-deoxy-6-sulfofructose-1-phosphate aldolase, encoded by yihT [b3881].
- H+ + NADH + Sulpholactaldehyde → 2,3-Dihydroxypropane-1-sulfonate + NAD+ in the cytosol. 3-sulfolactaldehyde reductase, encoded by yihU [b3882].
- ATP + Methylphosphonic acid → Adenine + ?-D-ribose-1-methylphosphonate-5-triphosphate in the cytosol. ?-D-ribose 1-methylphosphonate 5-triphosphate synthase, encoded by phnL [b4096] and phnH [b4100] and phnI [b4099] and phnG [b4101].
- H2O + ?-D-ribose-1-methylphosphonate-5-triphosphate → H+ + Diphosphate + ?-D-ribose-1-methylphosphonate 5-phosphate in the cytosol. RPnTP hydrolase, encoded by phnM [b4095].
- ?-D-ribose-1-methylphosphonate 5-phosphate → Methane + 5-phospho-?-D-ribose 1,2-cyclic phosphate in the cytosol. Carbon-phosphorous lyase, encoded by phnJ [b4098].
- H2O + 5-phospho-?-D-ribose 1,2-cyclic phosphate → H+ + D-Ribose 1,5-bisphosphate in the cytosol. 5-phospho-?-D-ribosyl 1,2-cyclic phosphate phosphodiesterase, encoded by phnP [b4092].
- D-Fructose 1-phosphate + H2O → D-Fructose + Phosphate in the cytosol. D-fructose 1-phosphate phosphatase, encoded by yqaB [b2690] or hxpA [b2293] or ybiV [b0822] or yidA [b3697].
- 3-Hydroxypropanal + H2O + NAD+ → 3-Hydroxypropanoate + 2 H+ + NADH in the cytosol. 3-Hydroxypropanal Dehydrogenase, encoded by puuC [b1300].
- 2-hydroxycyclohepta-1,4,6-triene-1-carboxyl-CoA + H2O → 2-hydroxycyclohepta-1,4,6-triene-1-carboxylate + CoA in the cytosol. 2-hydroxycyclohepta-1,4,6-triene-1-carboxyl-CoA thioesterase, encoded by paaY [b1400].
- Gamma-glutamyl-gamma aminobutyric acid + H2O → 4-Aminobutanoate + L-Glutamate in the cytosol. Gamma-glutamyl-gamma-aminobutyric acid hydrolase (EC 3.5.1.94), encoded by puuD [b1298]. Rhea 19740, 19739; KEGG R07419; MetaNetX MNXR100114.
- ATP + L-Glutamate + Putrescine → ADP + Gamma-glutamyl-putrescine + H+ + Phosphate in the cytosol. Gamma glutamyl putrescine synthase (EC 6.3.1.11), encoded by puuA [b1297]. MetaNetX MNXR100132.
- Gamma-glutamyl-putrescine + H2O + O2 → Gamma-glutamyl-gamma-butyraldehyde + Hydrogen peroxide + Ammonium in the cytosol. Gamma glutamyl putrescine oxidase, encoded by puuB [b1301]. MetaNetX MNXR100131.
- Gamma-glutamyl-gamma-butyraldehyde + H2O + NADP+ ⇌ Gamma-glutamyl-gamma aminobutyric acid + 2 H+ + NADPH in the cytosol. Gamma-glutamyl-gamma aminobutyric acid dehydrogenase (EC 1.2.1.-), encoded by puuC [b1300]. Rhea 28410, 28412; KEGG R07418; MetaNetX MNXR100113.